Pathway figure: Synthesis pathways of the key differential metabolites: (A): Amino acid metabolic pathway
Paper: Effect of Various Mulberry Leaf Powders on the Quality of Artificial Diet for Domestic Silkworm, Bombyx mori. Ke Xu, et al. Insects. 2026 Jun;17(6). PMC13299887, F3

Caption: Synthesis pathways of the key differential metabolites: (A): Amino acid metabolic pathway. (B): Metabolism of α-Linolenic acid and linoleic acid. (C): Vitamin C metabolism; (D1): Diacylglycerol containing α-Linolenic acid; (D2): Diacylglycerol containing linoleic acid; Red indicates up-regulated metabolites; green indicates down-regulated metabolites (relative to the S7 diet group)
